Targets of YCK2
Saccharomyces cerevisiae S288C, Saccharomyces Genome Database

Regulator gene: YNL154C, serine/threonine protein kinase YCK2

Activated targets (1):
- NFS1 (YCL017C), cysteine desulfurase
